Source: MetaCyc pathway diagram

Processes:
1. phosphate + a glycogen <=> α-D-glucopyranose 1-phosphate + an α-limit dextrin
   catalysed by: glycogen phosphorylase b (needs or is activated by AMP) (inhibited by ATP, D-glucose, ADP); glycogen phosphorylase, muscle isoform; glycogen phosphorylase, brain isoform; glycogen phosphorylase b (needs or is activated by PLP, AMP) (inhibited by caffeine, IMP, UDP-α-D-glucose, D-glucopyranose 6-phosphate, ATP, D-glucose); GlgP + PtsH (needs or is activated by sodium sulfate, AMP, PLP, fluoride) (inhibited by Hg2+, Zn2+, iodide, Cu2+, β-D-glucopyranose, persulfate, hydrogen cyanide, dTDP-α-D-glucose, ADP-α-D-glucose, UDP-D-glucose, nitrate, p-chloromercuribenzoate, Ag2+); YPR160W (needs or is activated by PLP) (inhibited by β-D-glucose 6-phosphate); glycogen phosphorylase, liver isoform
2. an α-limit dextrin => a α-limit dextrin with short branches
   catalysed by: YPR184W; glycogen debranching enzyme
3. a α-limit dextrin with short branches + H2O => D-glucopyranose + a debranched α-limit dextrin
   catalysed by: YPR184W; glycogen debranching enzyme
4. a debranched α-limit dextrin + phosphate => α-D-glucopyranose 1-phosphate
   catalysed by: glycogen phosphorylase, muscle isoform; glycogen phosphorylase, brain isoform; YPR160W; glycogen phosphorylase, liver isoform; MalP
5. α-D-glucopyranose 1-phosphate <=> D-glucopyranose 6-phosphate
   catalysed by: AlgC; PGM 2 (needs or is activated by Mg2+); phosphoglucomutase (needs or is activated by cys, 1H-imidazole, α-glucose 1,6-bisphosphate, Mg2+, his) (inhibited by vanadate); Pgm (needs or is activated by α-glucose 1,6-bisphosphate, Mg2+, cys) (inhibited by Fe2+, p-chloromercuribenzoate, Be2+, α-D-glucopyranose 1-phosphate, GTP, coenzyme A, Mn2+, Al3+, Cu+, acetyl-CoA, dTDP, α-glucose 1,6-bisphosphate); PgcA; PgmA (inhibited by β-D-fructose 2,6-bisphosphate); StpPGM; phosphoglucomutase; PgmA; phosphoglucomutase-1; PgmA (needs or is activated by α-glucose 1,6-bisphosphate, Mg2+); PGM 2; PGM 1 [cytoplasm]; phosphoglucomutase-2 (inhibited by Li+)
6. H2O + a debranched α-limit dextrin => D-glucopyranose
   catalysed by: YIL099W

The pathway described above is: glycogen degradation II

Identifier: PWY-5941
